Reaction: ent-Cassa-12,15-diene + [Reduced NADPH---hemoprotein reductase] + Oxygen <=> ent-Cassa-12,15-dien-2beta-ol + [Oxidized NADPH---hemoprotein reductase] + H2O
KEGG reaction R11982

## Equation
ent-Cassa-12,15-diene + [Reduced NADPH---hemoprotein reductase] + Oxygen <=> ent-Cassa-12,15-dien-2beta-ol + [Oxidized NADPH---hemoprotein reductase] + H2O

## Compounds
* H2O (C00001, H2O)
* Oxygen (C00007, O2)
* [Reduced NADPH---hemoprotein reductase] (C03024)
* [Oxidized NADPH---hemoprotein reductase] (C03161)
* ent-Cassa-12,15-diene (C18226, C20H32)
* ent-Cassa-12,15-dien-2beta-ol (C21827, C20H32O)

## Substrate-product pairs
* ent-Cassa-12,15-diene / ent-Cassa-12,15-dien-2beta-ol (RC00478)

## Enzymes
* ent-cassadiene hydroxylase (EC 1.14.14.69)

## Comment
* the first step of three-step reaction (see R11981, R11982+R11983+R11984, R11982+R11985+R11986)

## Cross-references
* RHEA: 55487
